Curated chemical-gene interactions, Comparative Toxicogenomics Database
Organism: Homo sapiens

The compound results in decreased activity of protein:
- CYP19A1 (PMID 15554355)
- CYP3A4 (PMID 15135088)
- CYP51A1 (PMID 16989930)

Effects on cell and tissue processes:
- the compound inhibits the reaction [oligomycin A results in increased negative regulation of ATP biosynthetic process], in HeLa Cells (PMID 28942281)

Compound: bifonazole (MeSH C036596)
